Subunit: PIAS1
Organism: Homo sapiens

Complexes listed under this subunit:
1. Klf5-Pias1 complex: PIAS1, KLF5, PIAS3 [Compleat; PMID 17178721]